translocated intimin receptor
KEGG ortholog K12784
Symbol: tir

## Pathways
Pathogenic Escherichia coli infection (map05130)

## Modules
EHEC/EPEC pathogenicity signature, T3SS and effectors (M00542)

## Networks
Pathogenic Escherichia coli (nt06180)
TLR signaling (nt06517)
Escherichia Tir to TLR2/4-MAPK signaling pathway (N00926)
Escherichia Eae/Tir to Actin signaling pathway (N01092)
Escherichia EspJ/Tir to Actin signaling pathway (N01093)
Escherichia Eae/Tir/TccP to Actin signaling pathway (N01094)

## References
Matsuzawa T et al. Enteropathogenic Escherichia coli activates the RhoA signaling pathway via the stimulation of GEF-H1. EMBO J 23:3570-82 (2004) doi:10.1038/sj.emboj.7600359
Brady MJ et al. Enterohaemorrhagic and enteropathogenic Escherichia coli Tir proteins trigger a common Nck-independent actin assembly pathway. Cell Microbiol 9:2242-53 (2007) doi:10.1111/j.1462-5822.2007.00954.x
